UTP(4-)
Type: small molecule
Organism: Homo sapiens
Identifier: CHEBI:46398

Curated causal relations that act on it:
UGP2 (UTP--glucose-1-phosphate uridylyltransferase) down-regulates the quantity of UTP(4-) (small molecule) by chemical modification.
  Evidence (PMID 8631325; Homo sapiens): UDP-Glc pyrophosphorylase (EC 2.7.7.9) catalyses the interconversion of MgUTP plus Glc1P and UDP-Glc plus MgPPi.